Ortholog: Hafunaviridae DNA primase
KEGG ortholog K27327
